Organism: Homo sapiens
Type: enzyme
EC: 3.1.3.48
Location: Nucleus; Cytoplasm
General function: Involved in phosphatase activity
Specific function: Differentially dephosphorylate autophosphorylated tyrosine kinases which are known to be overexpressed in tumor tissues.
Domains: Y_phosphatase (PF00102)

Reactions:
Protein tyrosine phosphate + Water = protein tyrosine + Phosphate (experimental data)

Associated metabolites:
Phosphate; Water

Gene Ontology:
Cellular component: nucleus; cytoplasm
Function: phosphoprotein phosphatase activity; protein tyrosine phosphatase activity; phosphatase activity; phosphoric ester hydrolase activity; hydrolase activity; catalytic activity; hydrolase activity, acting on ester bonds
Molecular function: non-membrane spanning protein tyrosine phosphatase activity
Process: cellular metabolic process; phosphorus metabolic process; phosphate metabolic process; dephosphorylation; protein amino acid dephosphorylation; metabolic process

References:
PMID 15815621, PMID 18083107, PMID 15951569, PMID 19534553, PMID 16094384, PMID 17389395, PMID 19167335, PMID 8950995

Protein: Tyrosine-protein phosphatase non-receptor type 18 (gene PTPN18, UniProt Q99952, HMDBP08930, locus 2q21.1); also called Brain-derived phosphatase